Organism: Bacillus subtilis 168
Source: SubtiWiki functional category

Genes and their functions (part 1 of 2):
- ampS (BSU_14450): required for biofilm formation
   product: aminopeptidase
- bslA (BSU_31080): biofilm formation, control of entry into sporulation via the phosphorelay
   product: biofilm surface layer, inhibitor of kinA autophosphorylation
   reaction: inhibits kinA autophophorylation [PMID 23335417]; contributes to the surface stiffness and increases the surface roughness of NCIB 3610 bioflms [PMID 26873313]
   localization: extracellular (signal peptide) [PMID 18957862]; biofilm matrix in an extracellular polysaccharide-dependent manner [PMID 22571672]; forms a layer on the biofilm surface [PMID 22571672]
- degQ (BSU_31720): regulation of exoenzyme synthesis
   product: pleiotropic regulator
   reaction: stimulates autophosphorylation of degS [PMID 21965392]
- degU (BSU_35490): regulation of degradative enzymes, genetic competence, and other adaptive responses
   product: two-component response regulator
   reaction: transcription activator and repressor (see DegU regulon); DegU-P represses expression of the fla/che operon (flgB-flgC-fliE-fliF-fliG-fliH-fliI-fliJ-ylxF-fliK-flgD-flgE-fliL-fliM-fliY-cheY-fliO-fliP-fliQ-fliR-flhB-flhA-flhF-flhG-cheB-cheA-cheW-cheC-cheD-sigD-swrB) in the absence of swrAA/2, and switches to an activator of the operon in the presence of swrAA/2 [PMID 24386445]
   effectors: DNA-binding activity of DegU is inhibited by rapG [PMID 12950930]; transcription activation of the fla/che promoter by degU-P is facilitated by interaction with swrA [PMID 38141873]; degU-P is degraded by clpC-clpP [PMID 20070525]
   modification: phosphorylated by degS on Asp-56 [PMID 1901568], this modulates DNA-binding activity; phosphorylation by degS occurs in response to inhibition of flagellar rotation [PMID 28800172, 23888912]
   localization: cytoplasm (according to Swiss-Prot)
- epsA (BSU_34370): biofilm formation
   localization: cell membrane (according to UniProt)
- epsB (BSU_34360): biofilm formation
   product: protein tyrosine kinase
   reaction: phosphorylation of epsE, to stimulate epsE activity and biofilm formation [PMID 25085422]; ATP + L-tyrosyl-[protein] => ADP + H+ + O-phospho-L-tyrosyl-[protein] (according to UniProt)
   modification: autophosphorylated on Tyr-225 and Tyr-227 [PMID 25085422]
- epsC (BSU_34350): Biofilm formation, biosynthesis of UDP-N,N’-diacetylbacillosamine (with epsN and epsM)
   product: UDP-N-acetylglucosamine 4,6-dehydratase
   reaction: UDP-N-acetylglucosamine (UDP-GlcNAc) => UDP-2,6-dideoxy-2-acetamido 4-keto glucose (UDP-4-keto) [PMID 30222950]
   cofactors: NAD+ [PMID 30222950]
   localization: cell membrane (according to Swiss-Prot)
- epsD (BSU_34340): biofilm formation
   product: UDP-GlcNAc-dependent N-acetyl glucosamine transferase
   reaction: undecaprenyl-PP-diNAcBac + N-acetyl-glucosamine => undecaprenyl-PP-diNAcBac-NAc-glucosamine + UDP [PMID 37650625]
- epsE (BSU_34330): biofilm formation
   product: glycosyltransferase, inhibitor of motility
   reaction: arrests flagellar rotation in a manner similar to that of a clutch, by disengaging motor force-generating elements in cells embedded in the biofilm matrix, separates the cytoplasmic fliG motor from the motA-motB stator [PMID 18566286]; biosynthesis of extracellular polysaccharides [PMID 21170308]
   modification: phosphorylated by epsB on a Tyr residue [PMID 25085422]
   localization: cell membrane, forms spots at flagellar basal bodies [PMID 18566286]
- epsF (BSU_34320): biofilm formation
- epsG (BSU_34310): biofilm formation
   localization: cell membrane (according to UniProt)
- epsH (BSU_34300): synthesis of extracellular poly-N-acetylglucosamine
   product: undecaprenyl (UnDP) priming UDP-N-acetyl-glucosamine transferase
   reaction: production of UnDP-3-O-acyl N- acetylglucosamine [PMID 26078454]
- epsI (BSU_34290): synthesis of extracellular poly-N-acetylglucosamine
   product: glycosyltransferase
- epsJ (BSU_34280): synthesis of extracellular poly-N-acetylglucosamine
   product: UDP-N-acetyl-glucosamine transferase
- epsK (BSU_34265): export of extracellular poly-N-acetylglucosamine
   product: poly-N-acetylglucosamine exporter
   localization: cell membrane (according to UniProt)
- epsL (BSU_34250): biofilm formation
   product: phosphoglycosyl transferase
   reaction: UDP-N,N’-diacetylbacillosamine + undecaprenyl-phosphate (UndP) => undecaprenyl-PP-diNAcBac [PMID 37650625]
   localization: cell membrane (according to UniProt)
- epsM (BSU_34240): Biofilm formation, biosynthesis of UDP-N,N’-diacetylbacillosamine (with epsC and epsN)
   product: UDP-2,4,6-trideoxy-2-acetamido-4-amino glucose acetyltransferase
   reaction: UDP-2,4,6-trideoxy-2-acetamido-4-amino glucose + acetyl-CoA => UDP-2,4,6-trideoxy-2,4-diacetamido glucose (UDP-N,N'-diacetylbacillosamine) + CoA [PMID 30314705]
   cofactors: coenzyme A [PMID 30314705]
- epsN (BSU_34230): Biofilm formation, biosynthesis of UDP-N,N’-diacetylbacillosamine (with epsC and epsM)
   product: UDP-2,6-dideoxy 2-acetamido 4-keto glucose aminotransferase
   reaction: UDP-2,6-dideoxy 2-acetamido 4-keto glucose + glutamate => UDP-2,6-dideoxy 2-acetamido 4-amino glucose + 2-oxoglutarate [PMID 29982582]
   cofactors: pyridoxal phosphate [PMID 29982582]
- epsO (BSU_34220): biofilm formation
- floT (BSU_31010): control of membrane fluidity
   product: membrane-associated scaffold protein
   reaction: sigW-dependent expression of fabF and the yuaF-floT-yuaI operon result in reduced membrane fluidity [PMID 21542858, 22178969]; recruits yuaF to focal assemblies  [PMID 22753055]; controls protease activity of ftsH [PMID 24222488]
   localization: membrane associated [PMID 18763711]; co-localizes with floA and kinC in discrete foci membrane [PMID 20713508]; forms discrete focal structures in the cytoplasma membrane [PMID 22753055]; 6 foci floT of are detected in strain 3610 [PMID 25909364]
- ftsH (BSU_00690): cell division, sporulation initiation
   product: ATP-dependent metalloprotease
   reaction: degrades spo0E and spo0M, resulting in reduced sporulation frequency in a ftsH mutant [PMID 22142536]; ftsH is involved in the degradation of ezrA [PMID 24222488]; degrades spoIIE [PMID 26465112]
   effectors: protease activity is controlled by the interaction with the flottilins floA and floT [PMID 24222488]
   localization: cell membrane [PMID 18763711]; preferentially at the division septum [PMID 22882210]; forms some foci in the membrane [PMID 22882210]
- galE (BSU_38860): galactose utilization
   product: UDP glucose 4-epimerase
   EC: 5.1.3.2
   reaction: UDP-α-D-galactose => UDP-α-D-glucose (according to UniProt)
- kinC (BSU_14490): initiation of sporulation
   product: two-component sensor kinase
   reaction: autophosphorylation, phosphorylation and dephosphorylation of spo0F as part of the phosphorelay [PMID 35012345]; direct phosphorylation of spo0A [PMID 19114652]; mainly active in the younger, outer regions of a colony (with kinD) [PMID 21097618]; phosphorylates spo0A in response to the presence of surfactin [PMID 22882210], this has been refuted [PMID 25701730]; required for initiation of sliding together with kinB [PMID 26152584]
   effectors: activity is triggered by potassium leakage [PMID 19114652], this has been refuted [PMID 25701730]; activity is triggered by polyisoprenoid lipids formed by yisP [PMID 20713508]; activity is stimulated by the interaction with floT [PMID 26297017]
   modification: autophosphorylation on a His residue
   localization: cell membrane (Heterogeneous) [PMID 16479537]; co-localizes with floT in discrete foci in the membrane [PMID 20713508]; the localization of kinC in membrane microdomains depends on floA and floT [PMID 22882210], this has been refuted [PMID 25701730]
- kinD (BSU_13660): initiation of sporulation
   product: two-component sensor kinase
   reaction: autophosphorylation, phosphorylation of spo0F, regulates the onset of sporulation by inhibiting the activity of spo0A until matrix, or a component therein, is sensed PubMed; dual role as a phosphatase or a kinase, activity is linked to the presence of extracellular matrix in the biofilms [PMID 20689749]; mainly active in the younger, outer regions of a colony (with kinC) [PMID 21097618]; ATP + protein L-histidine => ADP + protein N-phospho-L-histidine (according to UniProt)
   effectors: activity is stimulated by direct or indirect interaction with med [PMID 21622736]; may respond to the presence of extracellular glycerol bioRxiv; L-malate seems to trigger KinD activity [PMID 22716461], but this effect may be indirect due to the excretion of pyruvate that directly binds the extracytoplasmic sensing domain of KinD [PMID 23436677]; kinase activity is triggered and phosphatase activity is decreased by increased osmotic pressure [PMID 22882172]; activity is triggered in the presence of glycerol + manganese [PMID 23564171]
   modification: autophosphorylation on a His residue
   localization: cell membrane (according to UniProt)
- luxS (BSU_30670): methionine salvage
   product: S-ribosylhomocysteine lyase
   EC: 4.4.1.21
   reaction: S-(5-deoxy-D-ribos-5-yl)-L-homocysteine => (S)-4,5-dihydroxypentane-2,3-dione + L-homocysteine (according to UniProt)
   effectors: subject to feedback inhibition [PMID 19258532]
- mstX (BSU_31321): unknown
   product: MISTIC
   localization: integral membrane protein that folds autonomously into the membrane, bypassing the cellular translocon machinery [PMID 15731457]
- ptkA (BSU_36250): protein phosphorylation
   product: protein tyrosine kinase
   reaction: ATP + L-tyrosyl-[protein] => ADP + H+ + O-phospho-L-tyrosyl-[protein] (according to UniProt); autophosphorylation, phosphorylation of ugd, tuaD, ssbB, ssbB
   cofactors: ATP
   effectors: tkmA - transmembrane modulator, activates PtkA autophosphorylation and substrate phosphorylation [PMID 12970183]; the mutually exclusive interactions of PtsA with the modulator proteins tkmA, salA, and probably minD direct the kinase to different substrates [PMID 27725816]; activity is inhibited by defA during oxidative stress [PMID 388573888]
   modification: autophosphorylation at residues Y225, Y227 and Y228 (primary site) [PMID 20509597], dephosphorylated by ptpZ [PMID 15866923]
- ptpZ (BSU_36240): protein tyrosine dephosphorylation
   product: phosphotyrosine protein phosphatase, antagonist to ptkA
   EC: 3.1.3.48
   reaction: H2O + O-phospho-L-tyrosyl-[protein] => L-tyrosyl-[protein] + phosphate (according to UniProt); dephosphorylation of ugd, tuaD and ptkA [PMID 15866923]
- remA (BSU_15670): control of biofilm formation
   product: regulator of the extracellular matrix genes
   reaction: binds opuAA, tapA, and epsA promoter regions (upstream of the actual promoter) to activate transcription [PMID 23646920]; binds DNA with high co-operativity due to low conserrvation of binding sites [PMID 23646920]
- remB (BSU_00050): regulation of biofilm formation
   product: regulator of the extracellular matrix
- ricA (BSU_17020): control of RNase Y activity, see Targets of the Y complex
   product: subunit of the regulatory iron-sulfur containing ricA-ricF-ricT complex
   reaction: the ricA-ricF-ricT complex acts as specificity factor for RNase Y-dependent processing of polycistronic mRNAs, see Targets of the Y complex [PMID 29794222]; the ricA-ricF-ricT complex stimulates spo0A phosphorylation in the phosphorelay [PMID 27501195]
   cofactors: one 4Fe-4S cluster (contributes to the co-ordination of the cluster (with ricF and ricT)) [PMID 31530674]
   localization: cytoplasm [PMID 35326384, 27501195]
- ricF (BSU_14990): control of RNase Y activity, see Targets of the Y complex
   product: subunit of the regulatory iron-sulfur containing ricA-ricF-ricT complex
   reaction: the ricA-ricF-ricT complex acts as specificity factor for RNase Y-dependent processing of polycistronic mRNAs, see Targets of the Y complex [PMID 29794222]; the ricA-ricF-ricT complex stimulates spo0A phosphorylation in the phosphorelay [PMID 27501195]
   cofactors: one 4Fe-4S cluster (contributes to the co-ordination of the cluster (with ricA and ricT)) [PMID 31530674]
   localization: cytoplasm [PMID 35326384, 27501195]
- rny (BSU_16960): RNA processing and degradation
   product: RNase Y
   EC: 3.1.4.16
   reaction: processing, maturation and degradation of mRNAs, see RNase Y targets; RNase Y cleaves S-box mgtE riboswitch RNAs in vivo and in vitro [PMID 19779461]; preference for 5' monophosphorylated substrate in vitro [PMID 19779461]; endonucleolytic cleavage [PMID 19779461]; required for the processing of the gapA operon mRNA [PMID 19193632]; cleavage activity appears sensitive to downstream secondary structure [PMID 19779461]; RNase Y initiates the degradation of rpsO mRNA [PMID 20418391]; RNase Y is responsible for the degradation of 23S rRNA, 16S rRNA, and mRNAs in aging spores [PMID 22209493]; RNase Y cleaves the leader of the cwlO mRNA at a stem-loop structure [PMID 24163346]; 3' end maturation of RNase P RNA and scRNA [PMID 25402410]
   cofactors: requires Mg2+, which can be replaced by Zn2+ or Mn2+ ions, [PMID 19779461]
   effectors: appears sensitive to downstream secondary structure [PMID 19779461]; interaction of RNase Y with the complex of ricA-ricF-ricT stimulates the degradation and maturation of several polycistronic mRNAs [PMID 29794222, 26434553]; interaction of RNase Y with the complex of eno and SR7P stimulates the degradation and maturation of several target RNAs [PMID 32752915]
   localization: cell membrane, single-pass membrane protein [PMID 18763711, 17005971, 19820159, 27708634, 32071272, 34417617]; forms foci at the site of septation [PMID 23060960]
- sfp/1 (BSU_03569): phosphopantetheinylates a serine residue in each of the seven peptidyl carrier protein domains of the first three subunits of surfactin synthetase (SrfAA-SrfAB-SrfAC) and AcpK
   product: 4-phosphopantetheinyl transferase
   reaction: CoA + apo-[peptidyl-carrier protein] = adenosine 3',5'-bisphosphate + holo-[peptidyl-carrier protein] (according to Swiss-Prot)
- sfp/2 (BSU_03570): phosphopantetheinylates a serine residue in each of the seven peptidyl carrier protein domains of the first three subunits of surfactin synthetase (SrfAA-SrfAB-SrfAC) and AcpK
   product: 4-phosphopantetheinyl transferase
   reaction: CoA + apo-[peptidyl-carrier protein] = adenosine 3',5'-bisphosphate + holo-[peptidyl-carrier protein] (according to Swiss-Prot)
- sinI (BSU_24600): control of biofilm formation
   product: antagonist of sinR
- sinR (BSU_24610): control of biofilm formation
   product: transcriptional regulator (Xre family)
   reaction: transcription regulator of biofilm genes, acts as a true repressor of the tapA-sipW-tasA operon and as an anti-activator (prevents binding of the activator protein remA) of the epsA-epsB-epsC-epsD-epsE-epsF-epsG-epsH-epsI-epsJ-epsK-epsL-epsM-epsN-epsO operon [PMID 23646920]
   effectors: sinI and slrA are antagonists to sinR [PMID 19788541]; slrR is an antagonist of sinR, but also acts as cofactor for sinR resulting in binding to sites within the fliE and fliI open reading frames and to premature stopp of transcription elongation [PMID 39869797, 20351052]
- sipW (BSU_24630): biofilm formation
   product: signal peptidase I
   reaction: important for biofilm formation on a solid surface, but not required at an air-liquid interface [PMID 22328672]; Cleavage of hydrophobic, N-terminal signal or leader sequences from tasA and tapA [PMID 10049401, 10559173]
   localization: membrane [PMID 22328672]
- slrA (BSU_38229): control of motility and biofilm formation
   product: antagonist of sinR and slrR
   reaction: binding of sinR resulting in induction of sinR-repressed genes and operons [PMID 19788541]
   effectors: slrR inhibits activity of slrA (i. e. binding to sinR) [PMID 19788541]
- slrR (BSU_34380): regulation of initiation of biofilm formation and of autolysis
   product: transcriptional regulator (Xre family), slrA antagonist
   reaction: slrR binds to and inhibits the activity of slrA, slrA indirectly stimulates the synthesis of slrR by interacting with sinR; slrR can bind to sinR and sinR directly represses the transcription of slrR; slrR indirectly derepresses its own gene. The heterocomplex of slrR-sinR binds within the fliE and fliI open reading frames to prevent transcription elongation [PMID 40187681, 19788541, 20923420, 20351052]; repression of transcription of  lytA-lytB-lytC and lytF [PMID 20351052]; autocleavage [PMID 20923420]
   effectors: interaction with sinR triggers binding of SlrR to the promoters of lytA-lytB-lytC and lytF, resulting in their repression [PMID 20351052]
   modification: subject to self-cleavage via a LexA-like autopeptidase, this involves clpC and requires degU [PMID 26819068, 20923420]
- speA (BSU_14630): spermidine, polyamine biosynthesis
   product: arginine decarboxylase
   EC: 4.1.1.19
   reaction: H+ + L-arginine => agmatine + CO2 (according to UniProt)
   cofactors: PLP (according to UniProt)
   localization: cytoplasm (according to Swiss-Prot)
- speD (BSU_29010): spermidine, polyamine biosynthesis
   product: S-adenosylmethionine decarboxylase
   EC: 4.1.1.50
   reaction: H+ + S-adenosyl-L-methionine => CO2 + S-adenosyl-L-methioninamine (according to UniProt)
- spo0A (BSU_24220): initiation of sporulation
   product: phosphorelay response regulator
   reaction: activation of gene expression at the onset of sporulation (Spo0A regulon); coordination between DNA replication and initiation of sporulation by binding to sites close to the oriC (this limits re-initiation of replication) [PMID 23301687]; required for biofilm formation [PMID 11886552]; required for sliding [PMID 26152584]
   effectors: the phosphorylation state affects DNA binding activity; interaction with mecA inhibits the transcriptional activity of spo0AP [PMID 21435029]; transcription activation by spo0A-P is inhibited by interaction with mecA (in complex with clpC) [PMID 29446505]
   modification: receives phosphorylation from spo0B, dephosphorylation by spo0E, direct phosphorylation by kinC upon potassium leakage [PMID 19114652]; phosphorylation is enhanced in a rho mutant [PMID 28723971]
- swrA (BSU_35230): control of degU activity
   product: swarming motility protein
   reaction: interacts with the N-terminal domain of degU to control the activity of degU [PMID 22496484]
   localization: cytoplasm (according to Swiss-Prot)
- swrAA/2 (BSU_35239): essential for swarming differentiation on solid surfaces
   product: swarming motility protein
- tapA (BSU_24640): biofilm formation
   product: primer for tasA oligomerization
   reaction: binds tasA to initiate tasA oligomerization [PMID 37068239]
   localization: attached to the cell surface (on the outside of the cell), associated with peptidoglycan [PMID 21477127]; secretion requires sipW [PMID 10559173]
- tasA (BSU_24620): biofilm formation
   product: major component of biofilm matrix
   reaction: forms amyloid fibers that bind cells together in the biofilm [PMID 20080671]
   localization: extracellular (signal peptide) [PMID 18957862], secretion requires sipW [PMID 10049401]
- tkmA (BSU_36260): control of protein tyrosine phosphorylation
   product: modulator of ptkA activity
   reaction: transmembrane activation of ptkA protein tyrosine kinase activity
   localization: cell membrane (according to UniProt)
- veg (BSU_00440): control of biofilm formation
   product: negative effector of sinR activity
   reaction: overexpression of veg induces expression of the tapA-sipW-tasA operon [PMID 23378512]; veg may inhibit the slrR-sinR interaction [PMID 23378512]
   localization: cytoplasm [PMID 12761295]
- yisP (BSU_10810): control of kinC activity
   product: farnesyl diphosphate phosphatase
   reaction: farnesyl diphosphate -→ farnesol [PMID 25308276]
   cofactors: NADH [PMID 20713508]
- yloB (BSU_15650): accumulation of calcium in the spore
   product: ATP-driven Ca2+ pump
   EC: 3.6.3.8
   reaction: transport of calcium ions from the mother cell to the forespore [PMID 30602489]; there is no indication for an implication of yloB in Mg2+ uptake (based on mutant phenotypes, failure to complement mutants defective in Mg2+ uptake) [PMID 24415722]; ATP + Ca2+ + H2O => ADP + Ca2+ + H+ + phosphate (according to UniProt)
   localization: cell membrane [PMID 30602489]
- ymdB (BSU_16970): control of bistable gene expression
   product: phosphodiesterase
   reaction: phosphodiesterase activity toward 2',3'-cAMP [PMID 24163345]; nucleoside 2',3'-cyclic phosphate + H2O => nucleoside 3'-phosphate + H+ (according to UniProt)
- yugO (BSU_31322): potassium exporter
   product: potassium channel protein
   localization: inner spore membrane [PMID 26731423]
- yvcA (BSU_34850): complex colony development
   product: lipoprotein
   localization: cell membrane (according to UniProt)
- ywcC: control of slrA expression
- yxaB (BSU_40030): biofilm formation, survival of salt and ethanol stress
   product: putative exopolysaccaride synthase
- epsA (BSU_34370): biofilm formation
   localization: cell membrane (according to UniProt)
- epsB (BSU_34360): biofilm formation
   product: protein tyrosine kinase
   reaction: phosphorylation of epsE, to stimulate epsE activity and biofilm formation [PMID 25085422]; ATP + L-tyrosyl-[protein] => ADP + H+ + O-phospho-L-tyrosyl-[protein] (according to UniProt)
   modification: autophosphorylated on Tyr-225 and Tyr-227 [PMID 25085422]
- epsC (BSU_34350): Biofilm formation, biosynthesis of UDP-N,N’-diacetylbacillosamine (with epsN and epsM)
   product: UDP-N-acetylglucosamine 4,6-dehydratase
   reaction: UDP-N-acetylglucosamine (UDP-GlcNAc) => UDP-2,6-dideoxy-2-acetamido 4-keto glucose (UDP-4-keto) [PMID 30222950]
   cofactors: NAD+ [PMID 30222950]
   localization: cell membrane (according to Swiss-Prot)
- epsD (BSU_34340): biofilm formation
   product: UDP-GlcNAc-dependent N-acetyl glucosamine transferase
   reaction: undecaprenyl-PP-diNAcBac + N-acetyl-glucosamine => undecaprenyl-PP-diNAcBac-NAc-glucosamine + UDP [PMID 37650625]
- epsE (BSU_34330): biofilm formation
   product: glycosyltransferase, inhibitor of motility
   reaction: arrests flagellar rotation in a manner similar to that of a clutch, by disengaging motor force-generating elements in cells embedded in the biofilm matrix, separates the cytoplasmic fliG motor from the motA-motB stator [PMID 18566286]; biosynthesis of extracellular polysaccharides [PMID 21170308]
   modification: phosphorylated by epsB on a Tyr residue [PMID 25085422]
   localization: cell membrane, forms spots at flagellar basal bodies [PMID 18566286]
- epsF (BSU_34320): biofilm formation
- epsG (BSU_34310): biofilm formation
   localization: cell membrane (according to UniProt)
- epsH (BSU_34300): synthesis of extracellular poly-N-acetylglucosamine
   product: undecaprenyl (UnDP) priming UDP-N-acetyl-glucosamine transferase
   reaction: production of UnDP-3-O-acyl N- acetylglucosamine [PMID 26078454]
- epsI (BSU_34290): synthesis of extracellular poly-N-acetylglucosamine
   product: glycosyltransferase
- epsJ (BSU_34280): synthesis of extracellular poly-N-acetylglucosamine
   product: UDP-N-acetyl-glucosamine transferase
- epsK (BSU_34265): export of extracellular poly-N-acetylglucosamine
   product: poly-N-acetylglucosamine exporter
   localization: cell membrane (according to UniProt)
- epsL (BSU_34250): biofilm formation
   product: phosphoglycosyl transferase
   reaction: UDP-N,N’-diacetylbacillosamine + undecaprenyl-phosphate (UndP) => undecaprenyl-PP-diNAcBac [PMID 37650625]
   localization: cell membrane (according to UniProt)

Category: Biofilm formation (part 1 of 2)

Parent categories: Lifestyles > Exponential and early post-exponential lifestyles

Sub-categories: Matrix polysaccharide synthesis; Amyloid protein synthesis, secretion and assembly; Repellent surface layer; Other proteins required for biofilm formation; Regulation; Other proteins required for efficient pellicle biofilm formation
